Reactions of EC class 4.5.1 outside named pathways (BKMS-react)

1. 3-chloro-D-alanine + H2O = pyruvate + chloride + NH3
   enzyme: 3-chloro-D-alanine dehydrochlorinase (EC 4.5.1.2)
   note: natural substrates
   ids: KEGG R01031; MetaCyc 3-CHLORO-D-ALANINE-DEHYDROCHLORINASE-RXN; SABIO-RK 1319; BRENDA BR3449
2. L-2-amino-4-chloropent-4-enoate + H2O = 2-oxopent-4-enoate + chloride + NH3
   enzyme: L-2-amino-4-chloropent-4-enoate dehydrochlorinase (EC 4.5.1.4)
   note: natural substrates
   ids: KEGG R02605; MetaCyc 4.5.1.4-RXN; BRENDA BR48364
3. 3-chloro-L-alanine + thioglycolate = S-carboxymethyl-L-cysteine + chloride
   enzyme: S-carboxymethylcysteine synthase (EC 4.5.1.5)
   note: natural substrates
   ids: KEGG R04003; MetaCyc S-CARBOXYMETHYLCYSTEINE-SYNTHASE-RXN; BRENDA BR48365
4. 1,1-dichloro-2,2-bis(4-chlorophenyl)ethane = 1-chloro-2,2-bis(4-chlorophenyl)ethylene + HCl
   enzyme:  (EC 4.5.1); DDT-dehydrochlorinase (EC 4.5.1.1)
   note: natural substrates
   ids: KEGG R05384; BRENDA BS19162
5. CH2BrCl + H2O = formaldehyde + Br- + Cl-
   enzyme: dichloromethane dehalogenase (EC 4.5.1.3)
   note: natural substrates
   ids: KEGG R03523; BRENDA BS363526
6. 1-Chloro-2,2-bis(4'-chlorophenyl)ethane <=> unsym-Bis(4'-chlorophenyl)ethylene + Hydrochloric acid
   enzyme:  (EC 4.5.1)
   note: natural substrates
   ids: KEGG R05385
7. 2-Amino-4-chloro-4-pentenoic acid <=> L-Propargylglycine + Cl- + H+
   enzyme:  (EC 4.5.1)
   note: natural substrates
   ids: 
8. 3-chloro-D-alanine + thioglycolate = H+ + S-carboxymethyl-D-cysteine + chloride
   enzyme: 3-chloro-D-alanine dehydrochlorinase (EC 4.5.1.2)
   note: natural substrates
   ids: MetaCyc ALADEHYDCHLORO-RXN
9. hexachlorocyclohexane = 1,3,4,5,6-pentachlorocyclohexene + HCl
   enzyme: hexachlorocyclohexane dehydrochlorinase (EC 4.5.1.B1)
   note: natural substrates
   ids: BRENDA BR51630
10. 1,3,4,5,6-pentachlorocyclohexene = 1,3,4,6-tetrachlorocyclohexa-1,4-diene + HCl
   enzyme: hexachlorocyclohexane dehydrochlorinase (EC 4.5.1.B1)
   note: natural substrates
   ids: BRENDA BR51631